MNXR158240: Heme Mediated Iron Acquisition

Reaction: Hemoglobin (MNXM1093149) = 4 heme b (MNXM249)
Not balanced or not checked.
Compounds:
- Hemoglobin (MNXM1093149; biggM:hemoglobin)
- heme b (MNXM249; chebi:60344), C34H30FeN4O4, charge -2, SMILES C=CC1=C(C)C2=CC3=C(C=C)C(C)=C4C=C5C(C)=C(CCC(=O)[O-])C6=[N+]5[Fe-2]5(N7C(=CC1=[N+]25)C(C)=C(CCC(=O)[O-])C7=C6)N43

The same reaction in each source database:
- BiGG HMIA (Heme Mediated Iron Acquisition): 4 Protoheme C34H30FeN4O4 = Hemoglobin
